MNXR136056: Dolichyl-phosphate D-mannosyltransferase

Reaction: GDP [side 1] + H(+) [side 1] + dolichyl beta-D-mannosyl phosphate [side 2] = GDP-alpha-D-mannose [side 1] + dolichyl phosphate [side 1]
Mass and charge balanced. Transport between compartments.

The same reaction in each source database:
- ModelSEED rxn09510 (Dolichyl-phosphate D-mannosyltransferase; DOLPMTcer): H+ [inside] + GDP-mannose [inside] + Dolichyl phosphate [inside] = GDP [inside] + Dolichyl phosphate D-mannose [outside]
